LPL (Homo sapiens): relations recorded in KEGG
These relations were computed from reaction records, so a cited paper may support only one of the underlying steps.

LPL catalyses a step that precedes the step catalysed by ACER3; ALDH3A1; ASAH1; CEPT1 [PMID 1969408, 10191259]; CHPT1 [PMID 1969408]; CRLS1; CYP4A22; PLCE1; SELENOI [PMID 1969408, 17132865]; SGMS1; SGMS2.